TCA cycle, aerobic respiration
GO-CAM causal activity model. Organism: Saccharomyces cerevisiae S288C.

Activities in causal order:
1. pyruvate carboxylase activity, enabled by PYC2 [GO_REF:0000123]; PYC1 [GO_REF:0000123]
   pyruvate + hydrogencarbonate + ATP(4-) => hydron + oxaloacetate(2-) + hydrogenphosphate + ADP(3-) [GO_REF:0000123]
   occurs in: cytosol [GO_REF:0000123]
   part of: aerobic respiration [GO_REF:0000123]
   provides input for step 2 (CIT2, CIT1, CIT3 citrate synthase activity) [GO_REF:0000123]

2. citrate synthase activity, enabled by CIT2 [GO_REF:0000123]; CIT1 [GO_REF:0000123]; CIT3 [GO_REF:0000123]
   water + oxaloacetate(2-) + acetyl-CoA(4-) => hydron + citrate(3-) + coenzyme A(4-) [GO_REF:0000123]
   occurs in: mitochondrion [GO_REF:0000123]
   part of: aerobic respiration [GO_REF:0000123]
   provides input for step 3 (ACO2, ACO1 aconitate hydratase activity) [GO_REF:0000123]

3. aconitate hydratase activity, enabled by ACO2 [GO_REF:0000123]; ACO1 [GO_REF:0000123]
   citrate(3-) => water + cis-aconitate(3-) [GO_REF:0000123]
   occurs in: cytosol [GO_REF:0000123]
   part of: aerobic respiration [GO_REF:0000123]
   provides input for step 4 (ACO1 aconitate hydratase activity) [GO_REF:0000123]

4. aconitate hydratase activity, enabled by ACO1 [GO_REF:0000123]
   water + cis-aconitate(3-) => D-threo-isocitrate(3-) [GO_REF:0000123]
   occurs in: cytosol [GO_REF:0000123]
   part of: aerobic respiration [GO_REF:0000123]
   provides input for step 5 (CPX-558 isocitrate dehydrogenase (NAD+) activity) [GO_REF:0000123]

5. isocitrate dehydrogenase (NAD+) activity, enabled by CPX-558 (made of IDH1, IDH2) [GO_REF:0000123]
   D-threo-isocitrate(3-) + NAD(1-) => carbon dioxide + 2-oxoglutarate(2-) + NADH(2-) [GO_REF:0000123]
   occurs in: mitochondrion [GO_REF:0000123]
   part of: aerobic respiration [GO_REF:0000123]
   provides input for step 6 (CPX-1293 oxoglutarate dehydrogenase (succinyl-transferring) activity) [GO_REF:0000123]

6. oxoglutarate dehydrogenase (succinyl-transferring) activity, enabled by CPX-1293 (made of KGD1, KGD2, KGD4, LPD1) [GO_REF:0000123]
   2-oxoglutarate(2-) + coenzyme A(4-) + NAD(1-) => carbon dioxide + succinyl-CoA(5-) + NADH(2-) [GO_REF:0000123]
   occurs in: mitochondrion [GO_REF:0000123]
   part of: aerobic respiration [GO_REF:0000123]
   provides input for step 7 (CPX-1379 succinate-CoA ligase (ADP-forming) activity) [GO_REF:0000123]

7. succinate-CoA ligase (ADP-forming) activity, enabled by CPX-1379 (made of LSC1, LSC2) [GO_REF:0000123]
   hydrogenphosphate + ADP(3-) + succinyl-CoA(5-) => succinate(2-) + ATP(4-) + coenzyme A(4-) [GO_REF:0000123]
   occurs in: mitochondrion [GO_REF:0000123]
   part of: aerobic respiration [GO_REF:0000123]
   provides input for step 8 (protein-containing complex, CPX-565 succinate dehydrogenase (quinone) activity) [GO_REF:0000123]

8. succinate dehydrogenase (quinone) activity, enabled by protein-containing complex (made of SDH2, SDH3, SDH4, SDH9) [GO_REF:0000123]; CPX-565 (made of SDH1, SDH2, SDH3, SDH4) [GO_REF:0000123]
   ubiquinones + succinate(2-) => ubiquinol + fumarate(2-) [GO_REF:0000123]
   occurs in: mitochondrial inner membrane [GO_REF:0000123]
   part of: aerobic respiration [GO_REF:0000123]
   provides input for step 9 (FUM1 fumarate hydratase activity) [GO_REF:0000123]

9. fumarate hydratase activity, enabled by FUM1 [GO_REF:0000123]
   water + fumarate(2-) => (S)-malate(2-) [GO_REF:0000123]
   occurs in: mitochondrion [GO_REF:0000123]
   part of: aerobic respiration [GO_REF:0000123]
   provides input for step 10 (MDH1, MAE1 L-malate dehydrogenase (NAD+) activity) [GO_REF:0000123]

10. L-malate dehydrogenase (NAD+) activity, enabled by MDH1 [GO_REF:0000123]; MAE1 [GO_REF:0000123]
   (S)-malate(2-) + NAD(1-) => hydron + oxaloacetate(2-) + NADH(2-) [GO_REF:0000123]
   occurs in: mitochondrion [GO_REF:0000123]
   part of: aerobic respiration [GO_REF:0000123]
   provides input for step 2 (CIT2, CIT1, CIT3 citrate synthase activity) [GO_REF:0000123]

Gene products: ACO1, ACO2, CIT1, CIT2, CIT3, CPX-1293, CPX-1379, CPX-558, CPX-565, FUM1, IDH1, IDH2, KGD1, KGD2, KGD4, LPD1, LSC1, LSC2, MAE1, MDH1, PYC1, PYC2, SDH1, SDH2, SDH3, SDH4, SDH9